slc25a46 (ZFIN:ZDB-GENE-040718-296)
GO-CAM causal activity model. Organism: Danio rerio.

Annotated activities:
- slc25a46 acts causally upstream of or within mitochondrial fission [PMID 27543974]
- slc25a46 acts causally upstream of or within axon development [PMID 26168012]
- slc25a46 acts causally upstream of or within neuron projection development [PMID 26168012]
Other statements:
- slc25a46 (located in neuron projection) [PMID 26168012]